pathway: Isoquinoline alkaloid biosynthesis

ModelSEED model template for microbial. Each reaction is followed by the functional roles that bring it into a model.

NADH + O2 + H+ + Tyramine <=> H2O + NAD + Dopamine (rxn01716; conditional)
  requires: monophenol monooxygenase (EC 1.14.18.1)
Dopamine + Protocatechuatealdehyde <=> H2O + (S)-Norlaudanosoline (rxn02858; conditional)
S-Adenosyl-L-methionine + (S)-Norlaudanosoline <=> S-Adenosyl-homocysteine + H+ + (S)-6-O-Methylnorlaudanosoline (rxn03529; conditional)
S-Adenosyl-L-methionine + (S)-6-O-Methylnorlaudanosoline <=> S-Adenosyl-homocysteine + H+ + (S)-Nororientaline (rxn03528; conditional)
NADPH + H+ + 1,2-Dehydroreticuline <=> NADP + (R)-Reticuline (rxn03211; conditional)
2 H2O + NADP + Salutaridine <=> NADPH + O2 + H+ + (R)-Reticuline (rxn03212; conditional)
NADP + Salutaridinol <=> NADPH + H+ + Salutaridine (rxn03213; conditional)
  requires: salutaridine reductase (NADPH) (EC 1.1.1.248)
Acetyl-CoA + Salutaridinol <=> CoA + Salutaridinol acetate (rxn03231; conditional)
Salutaridinol acetate <=> Acetate + H+ + Thebaine (rxn11618; gapfilling)
NADP + Codeine <=> NADPH + H+ + Codeinone (rxn03473; conditional)
  requires: codeinone reductase (NADPH) (EC 1.1.1.247)
Codeinone <=> Neopinone (rxn03474; gapfilling)
S-Adenosyl-L-methionine + (S)-3'-Hydroxycoclaurine <=> S-Adenosyl-homocysteine + (S)-Norreticuline (rxn03527; conditional)
S-Adenosyl-L-methionine + (S)-Norreticuline <=> S-Adenosyl-homocysteine + H+ + (+)-Reticuline (rxn03526; conditional)
O2 + (+)-Reticuline <=> H2O2 + H+ + (S)-Scoulerine (rxn02710; conditional)
2 H2O + NADP + (S)-Cheilanthifoline <=> NADPH + O2 + H+ + (S)-Scoulerine (rxn02712; conditional)
2 H2O + NADP + Stylopine <=> NADPH + O2 + H+ + (S)-Cheilanthifoline (rxn03206; conditional)
S-Adenosyl-L-methionine + Stylopine <=> S-Adenosyl-homocysteine + (S)-cis-N-methylstylopine (rxn03207; conditional)
NADPH + O2 + (S)-cis-N-methylstylopine <=> H2O + NADP + Protopine (rxn03215; conditional)
NADPH + O2 + H+ + Protopine <=> H2O + NADP + 6-Hydroxyprotopine (rxn03214; conditional)
6-Hydroxyprotopine <=> 2 H2O + Dihydrosanguinarine (rxn03216; gapfilling)
NADPH + O2 + H+ + Dihydrosanguinarine <=> H2O + NADP + 10-Hydroxydihydrosanguinarine (rxn03217; conditional)
S-Adenosyl-L-methionine + 10-Hydroxydihydrosanguinarine <=> S-Adenosyl-homocysteine + H+ + Dihydrochelirubine (rxn03221; conditional)
O2 + H+ + Dihydrochelirubine <=> H2O2 + Chelirubine (rxn03220; conditional)
NADPH + O2 + H+ + 2 (R)-N-Methylcoclaurine <=> 2 H2O + NADP + Guattegaumerine (rxn03530; conditional)
S-Adenosyl-L-methionine + N-Norreticuline <=> S-Adenosyl-homocysteine + H+ + (R)-Reticuline (rxn03531; conditional)
Tryptamine + Protoemetine <=> H2O + Deoxytubulosine (rxn04124; gapfilling)
H2O + Protoemetine <=> Ankorine (rxn04126; gapfilling)
2 NADP + (R)-Canadine <=> 2 NADPH + H+ + Berberine (rxn04955; conditional)
  requires: berberine reductase (EC 1.5.1.31)
O2 + L-Tyrosine + Tetrahydrobiopterin <=> L-Dopa + 4a-Hydroxytetrahydrobiopterin (rxn04990; conditional)
NADPH + H+ + N-Demethylnarwedine <=> NADP + Norgalanthamine (rxn12088; gapfilling)
S-Adenosyl-L-methionine + Norgalanthamine <=> S-Adenosyl-homocysteine + H+ + Galantamine (rxn12087; conditional)
S-Adenosyl-L-methionine + Isoandrocymbine <=> S-Adenosyl-homocysteine + H+ + O-Methylandrocymbine (rxn12095; conditional)
S-Adenosyl-L-methionine + Floramultine <=> S-Adenosyl-homocysteine + H+ + Kreysigine (rxn12101; conditional)
H2O + N-Formyldemecolcine <=> Formate + Colcemid (rxn15738; gapfilling)
O2 + 2-Oxoglutarate + Codeine => CO2 + Succinate + Formaldehyde + Morphine (rxn16239; conditional)
NAD + Morphine <=> NADH + H+ + Morphinone (rxn02565; conditional)
  requires: morphine 6-dehydrogenase (EC 1.1.1.218)
O2 + 2 Columbamine <=> 2 H2O + 2 Berberine (rxn00035; conditional)
2 O2 + H+ + (S)-Canadine <=> 2 H2O2 + Berberine (rxn02067; conditional)
NADP + Morphine <=> NADPH + H+ + Morphinone (rxn02566; conditional)
  requires: morphine 6-dehydrogenase (EC 1.1.1.218)
S-Adenosyl-L-methionine + Columbamine <=> S-Adenosyl-homocysteine + H+ + Palmatine (rxn02641; conditional)
2 NADPH + S-Adenosyl-L-methionine + Palmatine <=> 2 NADP + S-Adenosyl-homocysteine + Corydaline (rxn05008; conditional)
2 O2 + H+ + Isocorypalmine <=> 2 H2O2 + Columbamine (rxn02642; conditional)
S-Adenosyl-L-methionine + (S)-3'-Hydroxy-N-methylcoclaurine <=> S-Adenosyl-homocysteine + H+ + (+)-Reticuline (rxn02711; conditional)
NADPH + O2 + (+)-Reticuline <=> 2 H2O + NADP + (S)-Corytuberine (rxn14005; conditional)
S-Adenosyl-L-methionine + (S)-Corytuberine <=> S-Adenosyl-homocysteine + Magnoflorine (rxn14200; conditional)
S-Adenosyl-L-methionine + (S)-Scoulerine <=> S-Adenosyl-homocysteine + H+ + Isocorypalmine (rxn02713; conditional)
S-Adenosyl-L-methionine + Isocorypalmine <=> S-Adenosyl-homocysteine + H+ + Tetrahydropalmatine (rxn02857; conditional)
  requires: tetrahydrocolumbamine 2-O-methyltransferase (EC 2.1.1.89)
2 O2 + H+ + Tetrahydropalmatine <=> 2 H2O2 + Palmatine (rxn13952; conditional)
NADPH + O2 + (S)-N-Methylcanadine <=> H2O + NADP + Allocryptopine (rxn02715; conditional)
Dopamine + 4-Hydroxyphenylacetaldehyde <=> H2O + (S)-Norcoclaurine (rxn02997; conditional)
S-Adenosyl-L-methionine + (S)-Norcoclaurine <=> S-Adenosyl-homocysteine + H+ + (S)-Coclaurine (rxn03472; conditional)
S-Adenosyl-L-methionine + (S)-Coclaurine <=> S-Adenosyl-homocysteine + H+ + (S)-N-Methylcoclaurine (rxn03208; conditional)
2 H2O + NADP + Berbamunine <=> NADPH + O2 + H+ + (S)-N-Methylcoclaurine + (R)-N-Methylcoclaurine (rxn03210; conditional)
2 H2O + NADP + (S)-Canadine <=> NADPH + O2 + H+ + Isocorypalmine (rxn03051; conditional)
S-Adenosyl-L-methionine + (S)-Canadine <=> S-Adenosyl-homocysteine + (S)-N-Methylcanadine (rxn13993; conditional)
O2 + H+ + Dihydrosanguinarine <=> H2O2 + Sanguinarine (rxn03218; conditional)
S-Adenosyl-L-methionine + 12-Hydroxychelirubine <=> S-Adenosyl-homocysteine + H+ + Dihydromacarpine (rxn03219; conditional)
O2 + H+ + Dihydromacarpine <=> H2O2 + Macarpine (rxn03261; conditional)
NADPH + O2 + H+ + Dihydrochelirubine <=> H2O + NADP + 12-Hydroxychelirubine (rxn03222; conditional)
NADPH + O2 + H+ + (R)-N-Methylcoclaurine + (S)-Coclaurine <=> 2 H2O + NADP + 2'-Norberbamunine (rxn03525; conditional)
NADPH + O2 + H+ + (S)-N-Methylcoclaurine <=> H2O + NADP + (S)-3'-Hydroxy-N-methylcoclaurine (rxn03997; conditional)
Secologanin + Dopamine <=> H2O + Deacetylipecoside (rxn04006; conditional)
Secologanin + Dopamine <=> H2O + Deacetylisoipecoside (rxn04007; conditional)
  requires: deacetylisoipecoside synthase (EC 4.3.3.3)